Four-Octyl Itaconate Protects Chondrocytes against H2O2-Induced Oxidative Injury and Attenuates Osteoarthritis Progression by Activating Nrf2 Signaling
Four-Octyl Itaconate Protects Chondrocytes against H2O2-Induced Oxidative Injury and Attenuates Osteoarthritis Progression by Activating Nrf2 Signaling. Peng Zhang, et al. Oxid Med Cell Longev. 2022;2022:2206167. PMC8813279, F7

Schematic of the chondroprotective effect of OI via the Nrf2 pathway. OI protects chondrocytes against H2O2-induced oxidative stress by activating Nrf2, which translocates into the nucleus to increase the transcription and expression of Nrf2-dependent antioxidant proteins (HO1, NQO1, and GCLC), and then attenuates OA progression.

Text mining of the figure suggests these Mus musculus genes: Keap1, Gclc, H20
